Organism: Saccharomyces cerevisiae S288C
Source: Gene Ontology annotations (SGD)

Regulated targets (1):
- YPT1 (S000001856), Rab family GTPase YPT1: target of GTPase activator activity, direct assay, PMID 12189143

Protein: GYP8
Regulator gene: S000001867, GTPase-activating protein GYP8
